Automatic matches of the figure's words to Homo sapiens gene names (unchecked): ORM1, ORM2, TH

Caption: Tsc3 regulates the balance between canonical and noncanonical SPLs by promoting l-alanine incorporation into the SPL de novo synthesis pathway. A: Both alanine and serine are utilized by the intact SPT complex to maintain a homeostasis between canonical and noncanonical SPLs. Serine influx into canonical SPLs is at a faster rate than alanine incorporation into noncanonical SPLs. B: Eliminating the Tsc3 subunit from the SPT complex changes SPL homeostasis, with the generation of canonical SPLs becoming more dominant. The increased serine influx in tsc3Δ is partially due to the lack of alanine inhibition. The serine influx is also further boosted with Ypk1-dependent SPT derepression through Om1/2 deactivation and Ypk1-depenent CerS activation. The production of complex SPLs is not shown in these schemes. Enzymes in the SPL pathway are shown in gray boxes. SPL intermediate metabolites are shown in ovals with a blue outline. Ypk1’s action on its substrates are indicated with a red line (inhibition) and green arrow (activation). Steps of Ypk1-depdent increases in serine influx into the SPL pathway are shown with bold green arrows.
Paper: Tsc3 regulates SPT amino acid choice in Saccharomyces cerevisiae by promoting alanine in the sphingolipid pathway. Jihui Ren, et al. J Lipid Res. 2018 Nov;59(11):2126-2139. PMC6210917, F7
Pathway figure: Tsc3 regulates the balance between canonical and noncanonical SPLs by promoting l-alanine incorporation into the SPL de novo synthesis pathway
